icatibant
organism not stated, Comparative Toxicogenomics Database, MeSH C065679

Icatibant results in decreased activity of protein:
- BDKRB2 (PMID 10498854)

Interactions in context:
- icatibant binds to and results in decreased activity of BDKRB2 protein (PMID 10737671, 10750596, 11046100)
- icatibant inhibits the reaction [[KNG1 protein modified form binds to and results in increased activity of BDKRB2 protein] which results in increased abundance of Calcium] (PMID 22554775)

Effects on cell and tissue processes:
- icatibant inhibits the reaction [PD 123319 promotes the reaction [AGT protein results in increased vasoconstriction]], in Coronary Vessels (PMID 15117835)
